A glycan

Properties
Mass: 648.6 (Cer)
Composition: (Gal)3 (Glc)1 (Cer)1

Pathways
Glycosphingolipid biosynthesis - globo and isoglobo series (map00603)

Classification
Lipids > SP  Sphingolipids > SP05 Neutral glycosphingolipids > SP0502 Galalpha1-4Galbeta1-4Glc- (Globo series)

The glycan described above: GalGb3Cer
KEGG glycan G00105
Also called: (Gal)3 (Glc)1 (Cer)1

Cross-references
CCSD
GlyTouCan: G91649BT
LIPIDMAPS: LMSP0502AL00
JCGGDB: JCGG-STR010708
GlycoEpitope: EP0072
